One subsystem of OptFlux repository model iAL1006, a genome-scale metabolic model of an organism that the file does not name: 28 reactions and 13 genes.

1. acyl-CoA dehydrogenase, EC 1.3.99.3
   heptadecanoyl-CoA_C38H68N7O17P3S + FAD_C27H33N9O15P2 → FADH2_C27H35N9O15P2 + trans-heptadec-2-enoyl-CoA_C38H66N7O17P3S  (mitochondria)
   Genes: (((Pc12g08530 or Pc14g00140) or Pc21g19000) or Pc20g15640) or Pc22g22700

2. enoyl-CoA hydratase, EC 4.2.1.17
   H2O_H2O + trans-heptadec-2-enoyl-CoA_C38H66N7O17P3S ⇌ 3-hydroxyheptadecanoyl-CoA_C38H68N7O18P3S  (mitochondria)
   Genes: Pc22g21270 or Pc22g20810

3. 3-hydroxyacyl-CoA dehydrogenase, EC 1.1.1.35
   3-hydroxyheptadecanoyl-CoA_C38H68N7O18P3S + NAD(+)_C21H27N7O14P2 → NADH_C21H29N7O14P2 + 3-oxoheptadecanoyl-CoA_C38H66N7O18P3S  (mitochondria)
   Genes: ((Pc13g06830 or Pc19g00460) or Pc19g00500) or Pc21g05290

4. 3-ketoacyl-CoA thiolase, EC 2.3.1.16
   coenzyme A_C21H36N7O16P3S + 3-oxoheptadecanoyl-CoA_C38H66N7O18P3S → acetyl-CoA_C23H38N7O17P3S + pentadecanoyl-CoA_C36H64N7O17P3S  (mitochondria)
   Genes: Pc13g12930 or Pc21g04680

5. acyl-CoA dehydrogenase, EC 1.3.99.3
   pentadecanoyl-CoA_C36H64N7O17P3S + FAD_C27H33N9O15P2 → trans-pentadec-2-enoyl-CoA_C36H62N7O17P3S + FADH2_C27H35N9O15P2  (mitochondria)
   Genes: (((Pc12g08530 or Pc14g00140) or Pc21g19000) or Pc20g15640) or Pc22g22700

6. enoyl-CoA hydratase, EC 4.2.1.17
   trans-pentadec-2-enoyl-CoA_C36H62N7O17P3S + H2O_H2O ⇌ 3-hydroxypentadecanoyl-CoA_C36H64N7O18P3S  (mitochondria)
   Genes: Pc22g21270 or Pc22g20810

7. 3-hydroxyacyl-CoA dehydrogenase, EC 1.1.1.35
   NAD(+)_C21H27N7O14P2 + 3-hydroxypentadecanoyl-CoA_C36H64N7O18P3S → 3-oxopentadecanoyl-CoA_C36H62N7O18P3S + NADH_C21H29N7O14P2  (mitochondria)
   Genes: ((Pc13g06830 or Pc19g00460) or Pc19g00500) or Pc21g05290

8. 3-ketoacyl-CoA thiolase, EC 2.3.1.16
   coenzyme A_C21H36N7O16P3S + 3-oxopentadecanoyl-CoA_C36H62N7O18P3S → acetyl-CoA_C23H38N7O17P3S + tridecanoyl-CoA_C34H60N7O17P3S  (mitochondria)
   Genes: Pc13g12930 or Pc21g04680

9. acyl-CoA dehydrogenase, EC 1.3.99.3
   FAD_C27H33N9O15P2 + tridecanoyl-CoA_C34H60N7O17P3S → FADH2_C27H35N9O15P2 + trans-tridec-2-enoyl-CoA_C34H58N7O17P3S  (mitochondria)
   Genes: (((Pc12g08530 or Pc14g00140) or Pc21g19000) or Pc20g15640) or Pc22g22700

10. enoyl-CoA hydratase, EC 4.2.1.17
   H2O_H2O + trans-tridec-2-enoyl-CoA_C34H58N7O17P3S ⇌ 3-hydroxytridecanoyl-CoA_C34H60N7O18P3S  (mitochondria)
   Genes: Pc22g21270 or Pc22g20810

11. 3-hydroxyacyl-CoA dehydrogenase, EC 1.1.1.35
   NAD(+)_C21H27N7O14P2 + 3-hydroxytridecanoyl-CoA_C34H60N7O18P3S → NADH_C21H29N7O14P2 + 3-oxotridecanoyl-CoA_C34H58N7O18P3S  (mitochondria)
   Genes: ((Pc13g06830 or Pc19g00460) or Pc19g00500) or Pc21g05290

12. 3-ketoacyl-CoA thiolase, EC 2.3.1.16
   coenzyme A_C21H36N7O16P3S + 3-oxotridecanoyl-CoA_C34H58N7O18P3S → acetyl-CoA_C23H38N7O17P3S + undecanoyl-CoA_C32H56N7O17P3S  (mitochondria)
   Genes: Pc13g12930 or Pc21g04680

13. acyl-CoA dehydrogenase, EC 1.3.99.3
   FAD_C27H33N9O15P2 + undecanoyl-CoA_C32H56N7O17P3S → trans-undec-2-enoyl-CoA_C32H54N7O17P3S + FADH2_C27H35N9O15P2  (mitochondria)
   Genes: (((Pc12g08530 or Pc14g00140) or Pc21g19000) or Pc20g15640) or Pc22g22700

14. enoyl-CoA hydratase, EC 4.2.1.17
   H2O_H2O + trans-undec-2-enoyl-CoA_C32H54N7O17P3S ⇌ 3-hydroxyundecanoyl-CoA_C32H56N7O18P3S  (mitochondria)
   Genes: Pc22g21270 or Pc22g20810

15. 3-hydroxyacyl-CoA dehydrogenase, EC 1.1.1.35
   NAD(+)_C21H27N7O14P2 + 3-hydroxyundecanoyl-CoA_C32H56N7O18P3S → NADH_C21H29N7O14P2 + 3-oxoundecanoyl-CoA_C32H54N7O18P3S  (mitochondria)
   Genes: ((Pc13g06830 or Pc19g00460) or Pc19g00500) or Pc21g05290

16. 3-ketoacyl-CoA thiolase, EC 2.3.1.16
   coenzyme A_C21H36N7O16P3S + 3-oxoundecanoyl-CoA_C32H54N7O18P3S → acetyl-CoA_C23H38N7O17P3S + nonanoyl-CoA_C30H52N7O17P3S  (mitochondria)
   Genes: Pc13g12930 or Pc21g04680

17. acyl-CoA dehydrogenase, EC 1.3.99.3
   nonanoyl-CoA_C30H52N7O17P3S + FAD_C27H33N9O15P2 → trans-non-2-enoyl-CoA_C30H50N7O17P3S + FADH2_C27H35N9O15P2  (mitochondria)
   Genes: (((Pc12g08530 or Pc14g00140) or Pc21g19000) or Pc20g15640) or Pc22g22700

18. enoyl-CoA hydratase, EC 4.2.1.17
   trans-non-2-enoyl-CoA_C30H50N7O17P3S + H2O_H2O ⇌ 3-hydroxynonanoyl-CoA_C30H52N7O18P3S  (mitochondria)
   Genes: Pc22g21270 or Pc22g20810

19. 3-hydroxyacyl-CoA dehydrogenase, EC 1.1.1.35
   NAD(+)_C21H27N7O14P2 + 3-hydroxynonanoyl-CoA_C30H52N7O18P3S → NADH_C21H29N7O14P2 + 3-oxononanoyl-CoA_C30H50N7O18P3S  (mitochondria)
   Genes: ((Pc13g06830 or Pc19g00460) or Pc19g00500) or Pc21g05290

20. 3-ketoacyl-CoA thiolase, EC 2.3.1.16
   coenzyme A_C21H36N7O16P3S + 3-oxononanoyl-CoA_C30H50N7O18P3S → acetyl-CoA_C23H38N7O17P3S + heptanoyl-CoA_C28H48N7O17P3S  (mitochondria)
   Genes: Pc13g12930 or Pc21g04680

21. acyl-CoA dehydrogenase, EC 1.3.99.3
   heptanoyl-CoA_C28H48N7O17P3S + FAD_C27H33N9O15P2 → FADH2_C27H35N9O15P2 + trans-hept-2-enoyl-CoA_C28H46N7O17P3S  (mitochondria)
   Genes: (((Pc12g08530 or Pc14g00140) or Pc21g19000) or Pc20g15640) or Pc22g22700

22. enoyl-CoA hydratase, EC 4.2.1.17
   H2O_H2O + trans-hept-2-enoyl-CoA_C28H46N7O17P3S ⇌ 3-hydroxyheptanoyl-CoA_C28H48N7O18P3S  (mitochondria)
   Genes: Pc22g21270 or Pc22g20810

23. 3-hydroxyacyl-CoA dehydrogenase, EC 1.1.1.35
   3-hydroxyheptanoyl-CoA_C28H48N7O18P3S + NAD(+)_C21H27N7O14P2 → NADH_C21H29N7O14P2 + 3-oxoheptanoyl-CoA_C28H46N7O18P3S  (mitochondria)
   Genes: ((Pc13g06830 or Pc19g00460) or Pc19g00500) or Pc21g05290

24. 3-ketoacyl-CoA thiolase, EC 2.3.1.16
   coenzyme A_C21H36N7O16P3S + 3-oxoheptanoyl-CoA_C28H46N7O18P3S → acetyl-CoA_C23H38N7O17P3S + pentanoyl-CoA_C26H44N7O17P3S  (mitochondria)
   Genes: Pc13g12930 or Pc21g04680

25. acyl-CoA dehydrogenase, EC 1.3.99.3
   pentanoyl-CoA_C26H44N7O17P3S + FAD_C27H33N9O15P2 → FADH2_C27H35N9O15P2 + trans-pent-2-enoyl-CoA_C26H42N7O17P3S  (mitochondria)
   Genes: (((Pc12g08530 or Pc14g00140) or Pc21g19000) or Pc20g15640) or Pc22g22700

26. enoyl-CoA hydratase, EC 4.2.1.17
   H2O_H2O + trans-pent-2-enoyl-CoA_C26H42N7O17P3S ⇌ 3-hydroxypentanoyl-CoA_C26H44N7O18P3S  (mitochondria)
   Genes: Pc22g21270 or Pc22g20810

27. 3-hydroxyacyl-CoA dehydrogenase, EC 1.1.1.35
   NAD(+)_C21H27N7O14P2 + 3-hydroxypentanoyl-CoA_C26H44N7O18P3S → 3-oxopentanoyl-CoA_C26H42N7O18P3S + NADH_C21H29N7O14P2  (mitochondria)
   Genes: ((Pc13g06830 or Pc19g00460) or Pc19g00500) or Pc21g05290

28. 3-ketoacyl-CoA thiolase, EC 2.3.1.16
   3-oxopentanoyl-CoA_C26H42N7O18P3S + coenzyme A_C21H36N7O16P3S → acetyl-CoA_C23H38N7O17P3S + propionyl-CoA_C24H40N7O17P3S  (mitochondria)
   Genes: Pc13g12930 or Pc21g04680

Genes: Pc13g12930, Pc21g04680, Pc12g08530, Pc14g00140, Pc21g19000, Pc20g15640, Pc22g22700, Pc22g21270, Pc22g20810, Pc13g06830, Pc19g00460, Pc19g00500, Pc21g05290

Subsystem: Mitochondrial beta oxidation (uneven)